Organism: Leptothrix cholodnii (strain ATCC 51168 / LMG 8142 / SP-6) (Leptothrix discophora (strain SP-6))

Member: Phosphatidylglycerol--prolipoprotein diacylglyceryl transferase, gene lgt (Lcho_1492), UniProt B1Y818, EC 2.5.1.145
  L-cysteinyl-[prolipoprotein] + a 1,2-diacyl-sn-glycero-3-phospho-(1'-sn-glycerol) = an S-1,2-diacyl-sn-glyceryl-L-cysteinyl-[prolipoprotein] + sn-glycerol 1-phosphate + H(+) [RHEA:56712]
  Location: Cell inner membrane; Multi-pass membrane protein
  Function: Catalyzes the transfer of the diacylglyceryl group from phosphatidylglycerol to the sulfhydryl group of the N-terminal cysteine of a prolipoprotein, the first step in the formation of mature lipoproteins.
  Evidence for the pathway: by sequence model

Pathway: lipoprotein biosynthesis (diacylglyceryl transfer) (protein modification) in Leptothrix cholodnii (strain ATCC 51168 / LMG 8142 / SP-6) (Leptothrix discophora (strain SP-6)).
